Compound: dTDP-2,6-dideoxy-L-glycero-hex-2-enos-4-ulose
KEGG compound C11931

Reactions:
  dTDP-2,6-dideoxy-L-glycero-hex-2-enos-4-ulose <=> dTDP-3,4-dioxo-2,6-dideoxy-L-glucose (R08591)
